Xenobiotics metabolism in Homo sapiens
Subsystem of Human-GEM, a genome-scale metabolic model of Homo sapiens. It holds 155 reactions and 106 genes.

reaction | equation | compartment | EC | gene rule | PMID
MAR06992: Benzpyrene, NADPH:oxygen oxidoreductase (RH-hydroxylating or -epoxidizing) | benzo[a]pyrene + H+ + NADPH + O2 -> benzo[a]pyrene-9,10-oxide + H2O + NADP+ | cytosol | 1.14.14.1 | CYP3A43 or CYP3A5 or CYP2C18 or CYP1B1 or CYP2C9 or CYP2C8 or CYP1A1 or CYP3A4 or CYP3A7 or CYP2C19 | -
MAR06997: benzo[a]pyrene-9,10-oxide to 9-hydroxybenzo[a]pyrene conversion | benzo[a]pyrene-9,10-oxide -> 9-hydroxybenzo[a]pyrene | cytosol | - | - | -
MAR07000: cytochrome P450 (9-hydroxybenzo[a]pyrene) | 9-hydroxybenzo[a]pyrene + H+ + NADPH + O2 -> 9-hydroxybenzo[a]pyrene-4,5-oxide + H2O + NADP+ | cytosol | 1.14.14.1 | CYP3A43 or CYP3A5 or CYP2C18 or CYP1B1 or CYP2C9 or CYP2C8 or CYP1A1 or CYP3A4 or CYP3A7 or CYP2C19 | -
MAR04033: Microsomal Epoxide Hydrolase | benzo[a]pyrene-9,10-oxide + H2O -> 2 H+ + Benzo[A]Pyrene-9,10-Diol | cytosol | 3.3.2.9 | EPHX2 | -
MAR06993: Benzpyrene,NADPH:oxygen oxidoreductase (RH-hydroxylating or -epoxidizing) | benzo[a]pyrene + H+ + NADPH + O2 -> benzo[a]pyrene-7,8-oxide + H2O + NADP+ | cytosol | 1.14.14.1 | CYP3A43 or CYP3A5 or CYP2C18 or CYP1B1 or CYP2C9 or CYP2C8 or CYP1A1 or CYP3A4 or CYP3A7 or CYP2C19 | -
MAR06996: benzo[a]pyrene-7,8-oxide hydrolase | benzo[a]pyrene-7,8-oxide + H2O <-> benzo[a]pyrene-7,8-diol | cytosol | 3.3.2.9 | EPHX1 | -
MAR06998: 7,8-dihydro-7-hydroxy-8-S-glutathionyl-benzo[a]pyrene hydrolase | benzo[a]pyrene-7,8-diol + GSH + H+ -> 7,8-dihydro-7-hydroxy-8-S-glutathionyl-benzo[a]pyrene + H2O | cytosol | 2.5.1.18 | MGST1 or GSTO2 or GSTP1 or MGST2 or GSTM1 or GSTM5 or GSTM3 or MGST3 or GSTO1 or GSTM4 or GSTA4 or GSTA3 or GSTA5 or GSTK1 or GSTM2 or GSTA1 or GSTA2 | -
MAR06999: cytochrome P450 (benzo[a]pyrene-7,8-diol) | benzo[a]pyrene-7,8-diol + H+ + NADPH + O2 -> benzo[a]pyrene-7,8-dihydrodiol-9,10-oxide + H2O + NADP+ | cytosol | 1.14.14.1 | CYP3A43 or CYP3A5 or CYP2C18 or CYP1B1 or CYP2C9 or CYP2C8 or CYP1A1 or CYP3A4 or CYP3A7 or CYP2C19 | -
MAR06994: benzpyrene,NADPH:oxygen oxidoreductase (RH-hydroxylating or -epoxidizing) | benzo[a]pyrene + H+ + NADPH + O2 -> benzo[a]pyrene-4,5-oxide + H2O + NADP+ | cytosol | 1.14.14.1 | CYP3A43 or CYP3A5 or CYP2C18 or CYP1B1 or CYP2C9 or CYP2C8 or CYP1A1 or CYP3A4 or CYP3A7 or CYP2C19 | -
MAR06995: glutathione transferase (benzo[a]pyrene-4,5-oxide) | 4,5-dihydro-4-hydroxy-5-S-glutathionyl-benzo[a]pyrene <-> benzo[a]pyrene-4,5-oxide + GSH + H+ | cytosol | 2.5.1.18 | MGST1 or GSTO2 or GSTP1 or MGST2 or GSTM1 or GSTM5 or GSTM3 or MGST3 or GSTO1 or GSTM4 or GSTA4 or GSTA3 or GSTA5 or GSTK1 or GSTM2 or GSTA1 or GSTA2 | -
MAR04027: Microsomal Epoxide Hydrolase | benzo[a]pyrene-4,5-oxide + H2O -> 2 H+ + Benzo[A]Pyrene-4,5-Diol | cytosol | 3.3.2.9 | EPHX2 | -
MAR07003: glutathione transferase ((1R,2S)-naphthalene 1,2-oxide) | (1R,2S)-naphthalene 1,2-oxide + GSH -> (1R)-hydroxy-(2R)-glutathionyl-1,2-dihydronaphthalene + H+ | cytosol | 2.5.1.18 | MGST1 or GSTO2 or GSTP1 or MGST2 or GSTM1 or GSTM5 or GSTM3 or MGST3 or GSTO1 or GSTM4 or GSTA4 or GSTA3 or GSTA5 or GSTK1 or GSTM2 or GSTA1 or GSTA2 | -
MAR07013: glutathione transferase ((1S,2R)-naphthalene 1,2-oxide) | (1S,2R)-naphthalene 1,2-oxide + GSH -> (1S)-hydroxy-(2S)-glutathionyl-1,2-dihydronaphthalene + H+ | cytosol | 2.5.1.18 | MGST1 or GSTO2 or GSTP1 or MGST2 or GSTM1 or GSTM5 or GSTM3 or MGST3 or GSTO1 or GSTM4 or GSTA4 or GSTA3 or GSTA5 or GSTK1 or GSTM2 or GSTA1 or GSTA2 | -
MAR07022: glutathione-S-transferase | aflatoxin B1-exo-8,9-epoxide + GSH + H+ -> aflatoxin B1-exo-8,9-epoxide-GSH | cytosol | 2.5.1.18 | MGST1 or GSTO2 or GSTP1 or MGST2 or GSTM1 or GSTM5 or GSTM3 or MGST3 or GSTO1 or GSTM4 or GSTA4 or GSTA3 or GSTA5 or GSTK1 or GSTM2 or GSTA1 or GSTA2 | -
MAR07029: trichloroethene:glutathione S-(1,2-dichlorovinyl)transferase | GSH + trichloroethene -> chloride + H+ + S-(1,2-dichlorovinyl)glutathione | cytosol | 2.5.1.18 | MGST1 or GSTO2 or GSTP1 or MGST2 or GSTM1 or GSTM5 or GSTM3 or MGST3 or GSTO1 or GSTM4 or GSTA4 or GSTA3 or GSTA5 or GSTK1 or GSTM2 or GSTA1 or GSTA2 | -
MAR06535: chloride:hydrogen-peroxide oxidoreductase (hypochlorite-forming) | H2O + hypochlorite <-> chloride + H+ + H2O2 | cytosol | 1.11.1.7 | PRDX6 or EPX or LPO | 10753880
MAR07041: glutathione transferase (bromobenzene-3,4-oxide) | bromobenzene-3,4-oxide + GSH + H+ -> 3,4-dihydro-3-hydroxy-4-S-glutathionyl bromobenzene | cytosol | 2.5.1.18 | MGST1 or GSTO2 or GSTP1 or MGST2 or GSTM1 or GSTM5 or GSTM3 or MGST3 or GSTO1 or GSTM4 or GSTA4 or GSTA3 or GSTA5 or GSTK1 or GSTM2 or GSTA1 or GSTA2 | -
MAR07050: glutathione transferase (bromobenzene-2,3-oxide) | bromobenzene-2,3-oxide + GSH + H+ -> 2,3-dihydro-2-S-glutathionyl-3-hydroxy bromobenzene | cytosol | 2.5.1.18 | MGST1 or GSTO2 or GSTP1 or MGST2 or GSTM1 or GSTM5 or GSTM3 or MGST3 or GSTO1 or GSTM4 or GSTA4 or GSTA3 or GSTA5 or GSTK1 or GSTM2 or GSTA1 or GSTA2 | -
MAR07079: glutathione transferase (1-nitronaphthalene-5,6-oxide to 1-nitro-5-hydroxy-6-glutathionyl-5,6-dihydronaphthalene) | 1-nitronaphthalene-5,6-oxide + GSH + H+ -> 1-nitro-5-hydroxy-6-glutathionyl-5,6-dihydronaphthalene | cytosol | 2.5.1.18 | MGST1 or GSTO2 or GSTP1 or MGST2 or GSTM1 or GSTM5 or GSTM3 or MGST3 or GSTO1 or GSTM4 or GSTA4 or GSTA3 or GSTA5 or GSTK1 or GSTM2 or GSTA1 or GSTA2 | -
MAR07080: glutathione transferase (1-nitronaphthalene-5,6-oxide to 1-nitro-5-glutathionyl-6-hydroxy-5,6-dihydronaphthalene) | 1-nitronaphthalene-5,6-oxide + GSH + H+ -> 1-nitro-5-glutathionyl-6-hydroxy-5,6-dihydronaphthalene | cytosol | 2.5.1.18 | MGST1 or GSTO2 or GSTP1 or MGST2 or GSTM1 or GSTM5 or GSTM3 or MGST3 or GSTO1 or GSTM4 or GSTA4 or GSTA3 or GSTA5 or GSTK1 or GSTM2 or GSTA1 or GSTA2 | -
MAR07083: glutathione transferase (1-nitronaphthalene-7,8-oxide to 1-nitro-7-hydroxy-8-glutathionyl-7,8-dihydronaphthalene) | 1-nitronaphthalene-7,8-oxide + GSH + H+ -> 1-nitro-7-hydroxy-8-glutathionyl-7,8-dihydronaphthalene | cytosol | 2.5.1.18 | MGST1 or GSTO2 or GSTP1 or MGST2 or GSTM1 or GSTM5 or GSTM3 or MGST3 or GSTO1 or GSTM4 or GSTA4 or GSTA3 or GSTA5 or GSTK1 or GSTM2 or GSTA1 or GSTA2 | -
MAR07084: glutathione transferase (1-nitronaphthalene-7,8-oxide to 1-nitro-7-glutathionyl-8-hydroxy-7,8-dihydronaphthalene) | 1-nitronaphthalene-7,8-oxide + GSH + H+ -> 1-nitro-7-glutathionyl-8-hydroxy-7,8-dihydronaphthalene | cytosol | 2.5.1.18 | MGST1 or GSTO2 or GSTP1 or MGST2 or GSTM1 or GSTM5 or GSTM3 or MGST3 or GSTO1 or GSTM4 or GSTA4 or GSTA3 or GSTA5 or GSTK1 or GSTM2 or GSTA1 or GSTA2 | -
MAR07089: glutathione transferase (2,2-dichloroacetaldehyde) | 2,2-dichloroacetaldehyde + GSH + H+ -> S-(2,2-dichloro-1-hydroxy)ethyl glutathione | cytosol | 2.5.1.18 | MGST1 or GSTO2 or GSTP1 or MGST2 or GSTM1 or GSTM5 or GSTM3 or MGST3 or GSTO1 or GSTM4 or GSTA4 or GSTA3 or GSTA5 or GSTK1 or GSTM2 or GSTA1 or GSTA2 | -
MAR07092: glutathione transferase (1,1-dichloroethylene epoxide) | 1,1-dichloroethylene epoxide + GSH -> 2-(S-glutathionyl)acetyl chloride + chloride + H+ | cytosol | 2.5.1.18 | MGST1 or GSTO2 or GSTP1 or MGST2 or GSTM1 or GSTM5 or GSTM3 or MGST3 or GSTO1 or GSTM4 or GSTA4 or GSTA3 or GSTA5 or GSTK1 or GSTM2 or GSTA1 or GSTA2 | -
MAR07093: glutathione transferase (2-(S-glutathionyl)acetyl chloride) | 2-(S-glutathionyl)acetyl chloride + GSH -> 2-(S-glutathionyl)acetyl glutathione + chloride + H+ | cytosol | 2.5.1.18 | MGST1 or GSTO2 or GSTP1 or MGST2 or GSTM1 or GSTM5 or GSTM3 or MGST3 or GSTO1 or GSTM4 or GSTA4 or GSTA3 or GSTA5 or GSTK1 or GSTM2 or GSTA1 or GSTA2 | -
MAR07095: 2-(S-glutathionyl)acetyl glutathione hydrolysis | 2-(S-glutathionyl)acetyl glutathione + H2O -> 2-S-glutathionyl acetate + GSH | cytosol | - | - | -
MAR07097: chloroacetyl-chloride:glutathione S-chloroacetyltransferase | chloroacetyl chloride + GSH -> chloride + H+ + S-(2-chloroacetyl)glutathione | cytosol | 2.5.1.18 | MGST1 or GSTO2 or GSTP1 or MGST2 or GSTM1 or GSTM5 or GSTM3 or MGST3 or GSTO1 or GSTM4 or GSTA4 or GSTA3 or GSTA5 or GSTK1 or GSTM2 or GSTA1 or GSTA2 | -
MAR07100: 2-bromoacetaldehyde:glutathione S-(formylmethyl)transferase | 2-bromoacetaldehyde + GSH -> 2 H+ + bromide + S-(formylmethyl)glutathione | cytosol | 2.5.1.18 | MGST1 or GSTO2 or GSTP1 or MGST2 or GSTM1 or GSTM5 or GSTM3 or MGST3 or GSTO1 or GSTM4 or GSTA4 or GSTA3 or GSTA5 or GSTK1 or GSTM2 or GSTA1 or GSTA2 | -
MAR07106: S-(formylmethyl)glutathione to S-(2-hydroxyethyl)glutathione conversion | 3 H+ + S-(formylmethyl)glutathione -> S-(2-hydroxyethyl)glutathione | cytosol | - | - | -
MAR07103: 1,2-dibromoethane:glutathione ethylenetransferase (episulfonium-forming) | 1,2-dibromoethane + GSH -> glutathione episulfonium ion + 2 H+ + 2 bromide | cytosol | 2.5.1.18 | MGST1 or GSTO2 or GSTP1 or MGST2 or GSTT2B or GSTM1 or GSTM5 or GSTM3 or MGST3 or GSTO1 or GSTM4 or GSTA4 or GSTA3 or GSTA5 or GSTK1 or GSTM2 or GSTA1 or GSTA2 | -
MAR07104: glutathione episulfonium ion hydrolysis | glutathione episulfonium ion + H2O -> S-(2-hydroxyethyl)glutathione | cytosol | - | - | -
MAR07094: 2-(S-glutathionyl)acetyl chloride hydrolysis | 2-(S-glutathionyl)acetyl chloride + H2O -> 2-S-glutathionyl acetate + chloride + H+ | cytosol | - | - | -
MAR07001: naphthalene, NADPH:oxygen oxidoreductase (RH-hydroxylating or -epoxidizing) | H+ + NADPH + naphthalene + O2 -> (1R,2S)-naphthalene 1,2-oxide + H2O + NADP+ | cytosol | 1.14.14.1 | CYP3A43 or CYP3A5 or CYP2C18 or CYP1B1 or CYP2C9 or CYP2C8 or CYP1A1 or CYP3A4 or CYP3A7 or CYP2C19 | -
MAR07004: (1R,2S)-naphthalene 1,2-oxide hydrolase | (1R,2S)-naphthalene 1,2-oxide + H2O -> 1,2-dihydronaphthalene-1,2-diol | cytosol | 3.3.2.9 | EPHX1 | -
MAR07005: 1,2-Dihydronaphthalene-1,2-diol dehydrogenase | 1,2-dihydronaphthalene-1,2-diol + NADP+ -> H+ + NADPH + naphthalene-1,2-diol | cytosol | 1.3.1.20 | DHDH or AKR1C2 or AKR1C1 or AKR1C3 or AKR1C4 | -
MAR07006: naphthalene-1,2-diol to 1,2-naphthoquinone conversion | naphthalene-1,2-diol -> 1,2-naphthoquinone + 2 H+ | cytosol | - | - | -
MAR07007: 1,2-dihydronaphthalene-1,2-diol hydroxylation | 1,2-dihydronaphthalene-1,2-diol + H+ + NADPH + O2 -> 1,2-dihydroxy-3,4-epoxy-1,2,3,4-tetrahydronaphthalene + H2O + NADP+ | cytosol | - | - | -
MAR07008: (1R,2S)-naphthalene 1,2-oxide to 1-naphthol conversion | (1R,2S)-naphthalene 1,2-oxide -> 1-naphthol | cytosol | - | - | -
MAR07009: 1-naphthol hydroxylation | 1-naphthol + H+ + NADPH + O2 -> 1,4-dihydroxynaphthalene + H2O + NADP+ | cytosol | - | - | -
MAR07010: 1,4-dihydroxynaphthalene to 1,4-naphthoquinone conversion | 1,4-dihydroxynaphthalene -> 1,4-naphthoquinone + 2 H+ | cytosol | - | - | -
MAR07011: (1R,2S)-naphthalene 1,2-oxide to 2-naphthol conversion | (1R,2S)-naphthalene 1,2-oxide -> 2-naphthol | cytosol | - | - | -
MAR07012: beta-Naphthol, NADPH:oxygen oxidoreductase (RH-hydroxylating or -epoxidizing) | 2-naphthol + H+ + NADPH + O2 -> H2O + NADP+ + naphthalene-1,2-diol | cytosol | - | - | -
MAR07002: Naphthalene, NADPH:oxygen oxidoreductase (RH-hydroxylating or -epoxidizing) | H+ + NADPH + naphthalene + O2 -> (1S,2R)-naphthalene 1,2-oxide + H2O + NADP+ | cytosol | 1.14.14.1 | CYP3A43 or CYP3A5 or CYP2C18 or CYP1B1 or CYP2C9 or CYP2C8 or CYP1A1 or CYP3A4 or CYP3A7 or CYP2C19 | -
MAR07014: (1S,2R)-naphthalene 1,2-oxide hydrolase | (1S,2R)-naphthalene 1,2-oxide + H2O -> 1,2-dihydronaphthalene-1,2-diol | cytosol | 3.3.2.9 | EPHX1 | -
MAR07015: (1S,2R)-naphthalene 1,2-oxide to 1-naphthol conversion | (1S,2R)-naphthalene 1,2-oxide -> 1-naphthol | cytosol | - | - | -
MAR07016: (1S,2R)-naphthalene 1,2-oxide to 2-naphthol conversion | (1S,2R)-naphthalene 1,2-oxide -> 2-naphthol | cytosol | - | - | -
MAR07017: unspecific monooxygenase (aflatoxin B1 to aflatoxin Q1) | aflatoxin B1 + H+ + NADPH + O2 -> aflatoxin Q1 + H2O + NADP+ | cytosol | 1.14.14.1 | CYP3A43 or CYP3A5 or CYP2C18 or CYP1B1 or CYP2C9 or CYP2C8 or CYP1A1 or CYP3A4 or CYP3A7 or CYP2C19 | -
MAR07018: cytochrome P450 (aflatoxin B1 to aflatoxin M1) | aflatoxin B1 + H+ + NADPH + O2 -> aflatoxin M1 + H2O + NADP+ | cytosol | 1.14.14.1 | CYP1A2 | -
MAR07019: unspecific monooxygenase (aflatoxin M1) | aflatoxin M1 + H+ + NADPH + O2 -> aflatoxin M1-8,9-epoxide + H2O + NADP+ | cytosol | 1.14.14.1 | CYP3A43 or CYP3A5 or CYP1B1 or CYP2C9 or CYP2C8 or CYP1A1 or CYP3A4 or CYP3A7 or CYP2C19 | -
MAR07020: cytochrome P450 (aflatoxin B1 to aflatoxin B1-endo-8,9-epoxide) | aflatoxin B1 + H+ + NADPH + O2 -> aflatoxin B1-endo-8,9-epoxide + H2O + NADP+ | cytosol | 1.14.14.1 | CYP1A2 | -
MAR07021: unspecific monooxygenase (aflatoxin B1 to aflatoxin B1-exo-8,9-epoxide) | aflatoxin B1 + H+ + NADPH + O2 -> aflatoxin B1-exo-8,9-epoxide + H2O + NADP+ | cytosol | 1.14.14.1 | CYP3A43 or CYP3A5 or CYP1B1 or CYP2C9 or CYP2C8 or CYP1A1 or CYP3A4 or CYP3A7 or CYP2C19 | -
MAR07023: epoxide hydrolase | aflatoxin B1-exo-8,9-epoxide + H2O -> aflatoxin B1 diol | cytosol | 3.3.2.9 | EPHX1 | -
MAR07024: aflatoxin B1 diol to aflatoxin B1 dialdehyde conversion | aflatoxin B1 diol -> aflatoxin B1 dialdehyde + H+ | cytosol | - | - | -
MAR07025: aflatoxin B1 dialdehyde reductase (6-propanal-forming) | aflatoxin B1 dialdehyde + H+ + NADPH -> 1,2,3,4-tetrahydro-alpha,7-dihydroxy-beta-(hydroxymethyl)-9-methoxy-3,4-dioxocyclopenta[c][1]benzopyran-6-propanal + NADP+ | cytosol | 1.1.1.- | AKR7A2 or AKR7A3 | -
MAR07026: aflatoxin B1 aldehyde reductase (6-propanal) | 1,2,3,4-tetrahydro-alpha,7-dihydroxy-beta-(hydroxymethyl)-9-methoxy-3,4-dioxocyclopenta[c][1]benzopyran-6-propanal + H+ + NADPH -> 6-[2,3-dihydroxy-1-(hydroxymethyl)propyl]-1,2-dihydro-7-hydroxy-9-methoxy-cyclopenta[c][1]benzopyran-3,4-dione + NADP+ | cytosol | 1.1.1.- | AKR7A2 or AKR7A3 | -
MAR07027: aflatoxin B1 dialdehyde reductase (6-acetaldehyde-forming) | aflatoxin B1 dialdehyde + H+ + NADPH -> alpha-(1,2-dihydroxyethyl)-1,2,3,4-tetrahydro-7-hydroxy-9-methoxy-3,4-dioxocyclopenta[c][1]benzopyran-6-acetaldehyde + NADP+ | cytosol | 1.1.1.- | AKR7A2 or AKR7A3 | -
MAR07028: aflatoxin B1 aldehyde reductase (6-acetaldehyde) | alpha-(1,2-dihydroxyethyl)-1,2,3,4-tetrahydro-7-hydroxy-9-methoxy-3,4-dioxocyclopenta[c][1]benzopyran-6-acetaldehyde + H+ + NADPH -> 6-[2,3-dihydroxy-1-(hydroxymethyl)propyl]-1,2-dihydro-7-hydroxy-9-methoxy-cyclopenta[c][1]benzopyran-3,4-dione + NADP+ | cytosol | 1.1.1.- | AKR7A2 or AKR7A3 | -
MAR07030: trichloroethene, NADPH:oxygen oxidoreductase (RH-hydroxylating or -epoxidizing) | H+ + NADPH + O2 + trichloroethene -> H2O + NADP+ + trichloroethene epoxide | cytosol | 1.14.14.1 | CYP3A43 or CYP3A5 or CYP2C18 or CYP1B1 or CYP2C9 or CYP2C8 or CYP1A1 or CYP3A4 or CYP3A7 or CYP2C19 | -
MAR07031: trichloroethene epoxide to dichloroacetyl chloride conversion | trichloroethene epoxide -> dichloroacetyl chloride | cytosol | - | - | -
MAR07032: dichloroacetyl chloride hydroxylation | dichloroacetyl chloride + 2 NADPH + O2 -> chloride + dichloroacetate + H2O + 2 NADP+ | cytosol | - | - | -
MAR07033: trichloroethene, NADPH:oxygen oxidoreductase (RH-hydroxylating or -epoxidizing) | H+ + NADPH + O2 + trichloroethene -> chloral + H2O + NADP+ | cytosol | 1.14.14.1 | CYP3A43 or CYP3A5 or CYP2C18 or CYP1B1 or CYP2C9 or CYP2C8 or CYP1A1 or CYP3A4 or CYP3A7 or CYP2C19 | -
MAR07034: chloral hydrolysis | chloral + H2O -> chloral hydrate | cytosol | - | - | -
MAR07035: Chloral:NAD(P)+ oxidoreductase | chloral hydrate + NAD+ -> 2 H+ + NADH + trichloroacetate | cytosol | 1.2.1.5 | ALDH3B1 or ALDH3A1 or ALDH3B2 or ALDH1A3 | -
MAR07037: trichloroacetate reduction | NADPH + trichloroacetate -> chloride + dichloroacetate + NADP+ | cytosol | - | - | -
MAR07038: trichloroethanol:NAD+ oxidoreductase | chloral hydrate + H+ + NADH -> H2O + NAD+ + trichloroethanol | cytosol | 1.1.1.1 | ADH6 or ADH1A or ADH7 or ADH5 or ADH4 or ADH1C | -
MAR07036: trichloroethanol, NADPH:oxygen oxidoreductase (RH-hydroxylating or -epoxidizing) | H+ + 2 NADPH + 2 O2 + trichloroethanol -> 3 H2O + 2 NADP+ + trichloroacetate | cytosol | 1.14.14.1 | CYP3A43 or CYP3A5 or CYP2C18 or CYP1B1 or CYP2C9 or CYP2C8 or CYP1A1 or CYP3A4 or CYP3A7 or CYP2C19 | -
MAR07039: UDP-glucuronate beta-D-glucuronosyltransferase | trichloroethanol + UDP-glucuronate -> H+ + trichloroethanol glucuronide + UDP | cytosol | 2.4.1.17 | UGT2B10 or UGT2A3 or UGT2B28 or UGT3A1 or UGT2B4 or UGT1A6 or UGT3A2 or UGT2B7 or UGT2A1 or UGT2B15 or UGT2B17 or UGT2B11 or UGT1A5 or UGT1A9 or UGT1A1 or UGT1A8 or UGT1A10 or UGT1A3 or UGT1A7 or UGT1A4 | -
MAR07040: bromobenzene, NADPH:oxygen oxidoreductase (RH-hydroxylating or -epoxidizing) | bromobenzene + H+ + NADPH + O2 -> bromobenzene-3,4-oxide + H2O + NADP+ | cytosol | 1.14.14.1 | CYP3A43 or CYP3A5 or CYP2C18 or CYP1B1 or CYP2C9 or CYP2C8 or CYP1A1 or CYP3A4 or CYP3A7 or CYP2C19 | -
MAR07042: bromobenzene-3,4-oxide hydrolase | bromobenzene-3,4-oxide + H2O -> bromobenzene-3,4-dihydrodiol | cytosol | 3.3.2.9 | EPHX1 | -
MAR07047: bromobenzene-3,4-dihydrodiol to 4-bromocatechol conversion | bromobenzene-3,4-dihydrodiol -> 4-bromocatechol + 2 H+ | cytosol | - | - | -
MAR07046: 4-bromocatechol to 4-bromo-3,5-cyclohexadiene-1,2-dione conversion | 4-bromocatechol -> 4-bromo-3,5-cyclohexadiene-1,2-dione + 2 H+ | cytosol | - | - | -
MAR07043: bromobenzene-3,4-oxide to 4-bromophenol conversion | bromobenzene-3,4-oxide -> 4-bromophenol | cytosol | - | - | 6144485
MAR07044: 4-bromophenol, NADPH:oxygen oxidoreductase (RH-hydroxylating or -epoxidizing) | 4-bromophenol + H+ + NADPH + O2 -> 4-bromophenol-2,3-epoxide + H2O + NADP+ | cytosol | 1.14.14.1 | CYP2E1 | -
MAR07045: 4-bromophenol-2,3-epoxide to 4-bromocatechol conversion | 4-bromophenol-2,3-epoxide -> 4-bromocatechol | cytosol | - | - | 6145555
MAR07048: bromobenzene, NADPH:oxygen oxidoreductase (RH-hydroxylating or -epoxidizing) | bromobenzene + H+ + NADPH + O2 -> bromobenzene-2,3-oxide + H2O + NADP+ | cytosol | 1.14.14.1 | CYP3A43 or CYP3A5 or CYP2C18 or CYP1B1 or CYP2C9 or CYP2C8 or CYP1A1 or CYP3A4 or CYP3A7 or CYP2C19 | -
MAR07049: bromobenzene-2,3-oxide to 2-bromophenol conversion | bromobenzene-2,3-oxide -> 2-bromophenol | cytosol | - | - | -
MAR07051: bromobenzene-2,3-oxide hydrolase | bromobenzene-2,3-oxide + H2O -> bromobenzene-2,3-dihydrodiol | cytosol | 3.3.2.9 | EPHX1 | -
MAR07053: unspecific monooxygenase (7,12-dimethylbenz[a]anthracene to 7-hydroxymethyl-12-methylbenz[a]anthracene) | 7,12-dimethylbenz[a]anthracene + H+ + NADPH + O2 -> 7-hydroxymethyl-12-methylbenz[a]anthracene + H2O + NADP+ | cytosol | 1.14.14.1 | CYP3A43 or CYP3A5 or CYP1B1 or CYP2C9 or CYP2C8 or CYP1A1 or CYP3A4 or CYP3A7 or CYP2C19 | -
MAR07057: sulfotransferase (7-hydroxymethyl-12-methylbenz[a]anthracene) | 7-hydroxymethyl-12-methylbenz[a]anthracene + PAPS -> 7-hydroxymethyl-12-methylbenz[a]anthracene sulfate + PAP | cytosol | 2.8.2.14 | SULT2A1 | -
MAR07054: unspecific monooxygenase (7,12-dimethylbenz[a]anthracene to 7,12-dimethylbenz[a]anthracene 5,6-oxide) | 7,12-dimethylbenz[a]anthracene + H+ + NADPH + O2 -> 7,12-dimethylbenz[a]anthracene 5,6-oxide + H2O + NADP+ | cytosol | 1.14.14.1 | CYP3A43 or CYP3A5 or CYP2C18 or CYP1B1 or CYP2C9 or CYP2C8 or CYP1A1 or CYP3A4 or CYP3A7 or CYP2C19 | -
MAR07058: microsomal epoxide hydrolase | 7,12-dimethylbenz[a]anthracene 5,6-oxide + H2O -> trans-5,6-dihydro-5,6-dihydroxy-7,12-dimethylbenz[a]anthracene | cytosol | 3.3.2.9 | EPHX1 | -
MAR07059: carbonyl reductase | 4-(n-nitrosomethylamino)-1-(3-pyridyl)-1-butanone + H+ + NADPH -> 4-(methylnitrosamino)-1-(3-pyridyl)-1-butanol + NADP+ | cytosol | 1.1.1.146, 1.1.1.184, 1.3.1.20 | DHDH or AKR1C2 or CBR1 or CBR3 or AKR1C1 or AKR1C3 or AKR1C4 | -
MAR07063: cytochrome P450 (4-(methylnitrosamino)-1-(3-pyridyl)-1-butanol to 1-(methylnitrosoamino)-4-(3-pyridinyl)-1,4-butanediol) | 4-(methylnitrosamino)-1-(3-pyridyl)-1-butanol + H+ + NADPH + O2 -> 1-(methylnitrosoamino)-4-(3-pyridinyl)-1,4-butanediol + H2O + NADP+ | cytosol | 1.14.14.1 | CYP2A13 | -
MAR07073: 1-(methylnitrosoamino)-4-(3-pyridinyl)-1,4-butanediol to 5-(3-pyridyl)-2-hydroxytetrahydrofuran conversion | 1-(methylnitrosoamino)-4-(3-pyridinyl)-1,4-butanediol -> 5-(3-pyridyl)-2-hydroxytetrahydrofuran + N-nitrosomethanamine | cytosol | - | - | -
MAR07074: 5-(3-pyridyl)-2-hydroxytetrahydrofuran hydroxylation | 5-(3-pyridyl)-2-hydroxytetrahydrofuran + NADPH + O2 -> gamma-hydroxy-3-pyridinebutanoate + H2O + NADP+ | cytosol | - | - | -
MAR07064: cytochrome P450 (4-(methylnitrosamino)-1-(3-pyridyl)-1-butanol to alpha-[3-[(hydroxymethyl)nitrosoamino]propyl]-3-pyridinemethanol) | 4-(methylnitrosamino)-1-(3-pyridyl)-1-butanol + H+ + NADPH + O2 -> alpha-[3-[(hydroxymethyl)nitrosoamino]propyl]-3-pyridinemethanol + H2O + NADP+ | cytosol | 1.14.14.1 | CYP2A13 | -
MAR07077: alpha-[3-[(hydroxymethyl)nitrosoamino]propyl]-3-pyridinemethanol to alpha-[3-(nitrosoamino)propyl]-3-pyridinemethanol conversion | alpha-[3-[(hydroxymethyl)nitrosoamino]propyl]-3-pyridinemethanol -> alpha-[3-(nitrosoamino)propyl]-3-pyridinemethanol + formaldehyde | cytosol | - | - | -
MAR07075: alpha-[3-(nitrosoamino)propyl]-3-pyridinemethanol to 1-(3-pyridinyl)-1,4-butanediol conversion | alpha-[3-(nitrosoamino)propyl]-3-pyridinemethanol -> 1-(3-pyridinyl)-1,4-butanediol + nitrogen | cytosol | - | - | -
MAR07076: 1-(3-pyridinyl)-1,4-butanediol oxidation | 1-(3-pyridinyl)-1,4-butanediol + O2 -> gamma-hydroxy-3-pyridinebutanoate + H+ + H2O | cytosol | - | - | -
MAR07065: glucuronosyltransferase (4-(methylnitrosamino)-1-(3-pyridyl)-1-butanol to 4-(methylnitrosamino)-1-(3-pyridyl)-1-butanol glucuronide) | 4-(methylnitrosamino)-1-(3-pyridyl)-1-butanol + UDP-glucuronate -> 4-(methylnitrosamino)-1-(3-pyridyl)-1-butanol glucuronide + UDP | cytosol | 2.4.1.17 | UGT2B10 or UGT2A3 or UGT2B28 or UGT3A1 or UGT2B4 or UGT1A6 or UGT3A2 or UGT2B7 or UGT2A1 or UGT2B15 or UGT2B17 or UGT2B11 or UGT1A5 or UGT1A9 or UGT1A1 or UGT1A8 or UGT1A10 or UGT1A3 or UGT1A7 or UGT1A4 | -
MAR07066: glucuronosyltransferase (4-(methylnitrosamino)-1-(3-pyridyl)-1-butanol to NNAL-N-glucuronide) | 4-(methylnitrosamino)-1-(3-pyridyl)-1-butanol + UDP-glucuronate -> NNAL-N-glucuronide + UDP | cytosol | 2.4.1.17 | UGT2B10 or UGT2A3 or UGT2B28 or UGT3A1 or UGT2B4 or UGT1A6 or UGT3A2 or UGT2B7 or UGT2A1 or UGT2B15 or UGT2B17 or UGT2B11 or UGT1A5 or UGT1A9 or UGT1A1 or UGT1A8 or UGT1A10 or UGT1A3 or UGT1A7 or UGT1A4 | -
MAR07067: 4-(methylnitrosamino)-1-(3-pyridyl)-1-butanol hydroxylation | 4-(methylnitrosamino)-1-(3-pyridyl)-1-butanol + H+ + NADPH + O2 -> 4-(methylnitrosamino)-1-(3-pyridyl-N-oxide)-1-butanol + H2O + NADP+ | cytosol | - | - | -
MAR07060: unspecific monooxygenase (4-(n-nitrosomethylamino)-1-(3-pyridyl)-1-butanone to 4-[(hydroxymethyl)nitrosoamino]-1-(3-pyridinyl)-1-butanone) | 4-(n-nitrosomethylamino)-1-(3-pyridyl)-1-butanone + H+ + NADPH + O2 -> 4-[(hydroxymethyl)nitrosoamino]-1-(3-pyridinyl)-1-butanone + H2O + NADP+ | cytosol | 1.14.14.1 | CYP3A43 or CYP3A5 or CYP2C18 or CYP1B1 or CYP2C9 or CYP2C8 or CYP1A1 or CYP3A4 or CYP3A7 or CYP2C19 | -
MAR07068: 4-[(hydroxymethyl)nitrosoamino]-1-(3-pyridinyl)-1-butanone to 4-(nitrosoamino)-1-(3-pyridinyl)-1-butanone conversion | 4-[(hydroxymethyl)nitrosoamino]-1-(3-pyridinyl)-1-butanone -> 4-(nitrosoamino)-1-(3-pyridinyl)-1-butanone + formaldehyde | cytosol | - | - | -
MAR07069: 4-(nitrosoamino)-1-(3-pyridinyl)-1-butanone to 4-hydroxy-1-(3-pyridinyl)-1-butanone conversion | 4-(nitrosoamino)-1-(3-pyridinyl)-1-butanone -> 4-hydroxy-1-(3-pyridinyl)-1-butanone + nitrogen | cytosol | - | - | -
MAR07070: 4-hydroxy-1-(3-pyridinyl)-1-butanone oxidation | 4-hydroxy-1-(3-pyridinyl)-1-butanone + O2 -> 3-succinoylpyridine + H+ + H2O | cytosol | - | - | -
MAR07061: unspecific monooxygenase (4-(n-nitrosomethylamino)-1-(3-pyridyl)-1-butanone to 4-hydroxy-4-(methylnitrosoamino)-1-(3-pyridinyl)-1-butanone) | 4-(n-nitrosomethylamino)-1-(3-pyridyl)-1-butanone + H+ + NADPH + O2 -> 4-hydroxy-4-(methylnitrosoamino)-1-(3-pyridinyl)-1-butanone + H2O + NADP+ | cytosol | 1.14.14.1 | CYP2D6 or CYP2E1 or CYP2A13 or CYP2A7 or CYP2A6 | -
MAR07071: 4-hydroxy-4-(methylnitrosoamino)-1-(3-pyridinyl)-1-butanone to 4-oxo-1-(3-pyridyl)-1-butanone conversion | 4-hydroxy-4-(methylnitrosoamino)-1-(3-pyridinyl)-1-butanone -> 4-oxo-1-(3-pyridyl)-1-butanone + N-nitrosomethanamine | cytosol | - | - | -
MAR07072: 4-oxo-1-(3-pyridyl)-1-butanone hydroxylation | 4-oxo-1-(3-pyridyl)-1-butanone + NADPH + O2 -> 3-succinoylpyridine + H2O + NADP+ | cytosol | - | - | -
MAR07062: 4-(n-nitrosomethylamino)-1-(3-pyridyl)-1-butanone hydroxylation | 4-(n-nitrosomethylamino)-1-(3-pyridyl)-1-butanone + H+ + NADPH + O2 -> 4-(methylnitrosamino)-1-(1-oxido-3-pyridinyl)-1-butanone + H2O + NADP+ | cytosol | - | - | -
MAR07078: cytochrome P450 (1-nitronaphthalene to 1-nitronaphthalene-5,6-oxide) | 1-nitronaphthalene + H+ + NADPH + O2 -> 1-nitronaphthalene-5,6-oxide + H2O + NADP+ | cytosol | 1.14.14.1 | CYP3A43 or CYP3A5 or CYP2C18 or CYP1B1 or CYP2C9 or CYP2C8 or CYP1A1 or CYP3A4 or CYP3A7 or CYP2C19 | -
MAR07081: 1-nitronaphthalene-5,6-oxide hydrolase | 1-nitronaphthalene-5,6-oxide + H2O -> 1-nitro-5,6-dihydroxy-dihydronaphthalene | cytosol | 3.3.2.9 | EPHX1 | -
MAR07082: cytochrome P450 (1-nitronaphthalene to 1-nitronaphthalene-7,8-oxide) | 1-nitronaphthalene + H+ + NADPH + O2 -> 1-nitronaphthalene-7,8-oxide + H2O + NADP+ | cytosol | 1.14.14.1 | CYP3A43 or CYP3A5 or CYP2C18 or CYP1B1 or CYP2C9 or CYP2C8 or CYP1A1 or CYP3A4 or CYP3A7 or CYP2C19 | -
MAR07085: 1-nitronaphthalene to 1-nitrosonaphthalene conversion | 1-nitronaphthalene + 2 H+ -> 1-nitrosonaphthalene + H2O | cytosol | - | - | -
MAR07086: 1-nitrosonaphthalene to N-hydroxy-1-aminonaphthalene conversion | 1-nitrosonaphthalene + 2 H+ -> N-hydroxy-1-aminonaphthalene | cytosol | - | - | -
MAR07087: N-hydroxy-1-aminonaphthalene to 1-naphthylamine conversion | 2 H+ + N-hydroxy-1-aminonaphthalene -> 1-naphthylamine + H2O | cytosol | - | - | -
MAR07088: cytochrome P450 (1,1-dichloroethylene to 2,2-dichloroacetaldehyde) | 1,1-dichloroethylene + H+ + NADPH + O2 -> 2,2-dichloroacetaldehyde + H2O + NADP+ | cytosol | 1.14.14.1 | CYP3A43 or CYP3A5 or CYP2C18 or CYP1B1 or CYP2C9 or CYP2C8 or CYP1A1 or CYP3A4 or CYP3A7 or CYP2C19 | -
MAR07090: 2,2-dichloroacetaldehyde hydrolysis | 2,2-dichloroacetaldehyde + H2O -> 2,2-dichloro-1,1-ethanediol | cytosol | - | - | -
MAR07091: cytochrome P450 (1,1-dichloroethylene to 1,1-dichloroethylene epoxide) | 1,1-dichloroethylene + H+ + NADPH + O2 -> 1,1-dichloroethylene epoxide + H2O + NADP+ | cytosol | 1.14.14.1 | CYP3A43 or CYP3A5 or CYP2C18 or CYP1B1 or CYP2C9 or CYP2C8 or CYP1A1 or CYP3A4 or CYP3A7 or CYP2C19 | -
MAR07096: cytochrome P450 (1,1-dichloroethylene to chloroacetyl chloride) | 1,1-dichloroethylene + H+ + NADPH + O2 -> chloroacetyl chloride + H2O + NADP+ | cytosol | 1.14.14.1 | CYP3A43 or CYP3A5 or CYP1B1 or CYP2C9 or CYP2C8 or CYP1A1 or CYP3A4 or CYP3A7 or CYP2C19 | -
MAR07098: chloroacetyl chloride hydrolysis | chloroacetyl chloride + H2O -> chloride + chloroacetic acid + 2 H+ | cytosol | - | - | -
MAR07099: 1,2-dibromoethane,NADPH:oxygen oxidoreductase (RH-hydroxylating or -epoxidizing) | 1,2-dibromoethane + NADPH + O2 -> 2-bromoacetaldehyde + H2O + bromide + NADP+ | cytosol | 1.14.14.1 | CYP2E1 | -
MAR07688: aryl sulfotransferase (PNP) | PAPS + PNP -> 4-nitrophenyl-sulfate + H+ + PAP | cytosol | 2.8.2.1 | SULT1A1 or SULT1A2 or SULT1A4 or SULT1A3 | -
MAR08032: cytochrome P450 (debrisoquin) | debrisoquin + H+ + NADPH + O2 -> 4-hydroxy-debrisoquine + H2O + NADP+ | cytosol | 1.14.13.- | CYP2C9 or CYP2C19 | -
MAR08034: cytochrome P450 (PNP) | H+ + NADPH + O2 + PNP -> 4-nitrocatechol + H2O + NADP+ | cytosol | 1.14.13.- | CYP2E1 or CYP3A4 | 9348445
MAR08036: alkane 1-monooxygenase (lauric acid) | H+ + lauric acid + NADPH + O2 -> 12-hydroxydodecanoic acid + H2O + NADP+ | cytosol | 1.14.15.3 | CYP4A22 or CYP4A11 or CYP4V2 | -
MAR08037: alkane 1-monooxygenase (myristic acid) | H+ + myristic acid + NADPH + O2 -> 14-hydroxytetradecanoic acid + H2O + NADP+ | cytosol | 1.14.15.3 | CYP4A22 or CYP4A11 or CYP4V2 | -
MAR08038: Hexadecanoic acid:fatty acid omega-hydroxylase | H+ + NADPH + O2 + palmitate -> 16-hydroxyhexadecanoic acid + H2O + NADP+ | cytosol | 1.14.15.3 | CYP4A22 or CYP4A11 or CYP4V2 | 19661213
MAR08040: unspecific monooxygenase (coumarin) | coumarin + H+ + NADPH + O2 -> H2O + NADP+ + umbelliferone | cytosol | 1.14.14.1 | CYP2A13 or CYP2A7 or CYP2A6 | -
MAR08043: cytochrome P450 (antipyrine) | antipyrine + H+ + NADPH + 0.5 O2 -> edaravone + methanol + NADP+ | cytosol | 1.14.14.1 | CYP2C18 | -
MAR08046: cytochrome P450 (omeprazole) | H+ + NADPH + O2 + omeprazole -> 5-hydroxy-omeprazole + H2O + NADP+ | cytosol | 1.14.13.- | CYP2C19 | -
MAR08049: cytochrome P450 (paclitaxel) | H+ + NADPH + O2 + paclitaxel -> 6-hydroxypaclitaxel + H2O + NADP+ | cytosol | 1.14.14.1 | CYP2C8 | -
MAR08052: cytochrome P450 (tolbutamide) | H+ + NADPH + O2 + tolbutamide -> 4-hydroxy-tolbutamide + H2O + NADP+ | cytosol | 1.14.13.- | CYP2C9 | -
MAR08055: cytochrome P450 (nifedipine) | H+ + NADPH + nifedipine + O2 -> H2O + hydroxy-nifedipine + NADP+ | cytosol | 1.14.13.32 | CYP3A4 | -
MAR08059: cytochrome P450 (ebastine) | ebastine + H+ + NADPH + O2 -> H2O + hydroxylated-ebastine + NADP+ | endoplasmic reticulum | 1.14.14.1 | CYP4F12 | -
MAR08596: (R)-limonene 6-monooxygenase (limonene) | H+ + limonene + NADPH + O2 -> (-)-trans-carveol + H2O + NADP+ | cytosol | 1.14.14.53 | CYP2C9 or CYP2C19 | -
MAR08598: cytochrome P450 (limonene) | H+ + limonene + NADPH + O2 -> H2O + NADP+ + perillyl alcohol | cytosol | 1.14.14.- | CYP2C9 or CYP2C19 | -
MAR08601: cytochrome P450 ((+)-alpha-pinene) | (+)-alpha-pinene + H+ + NADPH + O2 -> alpha-pinene-oxide + H2O + NADP+ | cytosol | 1.14.14.- | CYP2C9 or CYP2C19 | -
MAR06536: peroxidase (hypochlorite) | H+ + hypochlorite + nitrite <-> H2O + nitryl-chloride | cytosol | 1.11.1.7 | EPX or PXDN or LPO | 9450756
MAR09569: 4-nitrophenyl phosphate phosphohydrolase | 4-nitrophenyl-phosphate + H2O -> Pi + PNP | extracellular | 3.1.3.1, 3.1.3.2, 3.1.3.41 | ACP3 or ACP5 or ACP2 or ACP4 or PXYLP1 or ALPL or ACP6 or ALPP or ALPG or ALPI | 11797369, 1730777, 388794
MAR04017: Unspecific Monooxygenase | benzo[a]pyrene + H+ + NADPH + O2 -> H2O + NADP+ + Benzo[A]Pyrene-2,3-Oxide | cytosol | 1.14.14.1 | - | -
MAR04021: Microsomal Epoxide Hydrolase | H2O + Benzo[A]Pyrene-2,3-Oxide -> Benzo[A]Pyrene-2,3-Diol | cytosol | 3.3.2.9 | EPHX2 | -
MAR04019: Unspecific Monooxygenase | benzo[a]pyrene + H+ + NADPH + O2 -> H2O + NADP+ + Benzo[A]Pyrene-2,3-Oxide | endoplasmic reticulum | 1.14.14.1 | CYP3A43 or CYP2D6 or CYP3A5 or CYP2C18 or CYP2E1 or CYP2J2 or CYP1B1 or CYP2C9 or CYP2C8 or CYP1A1 or CYP1A2 or CYP4B1 or CYP3A4 or CYP3A7 or CYP2S1 or CYP4F11 or CYP4Z1 or CYP4F12 or CYP4F8 or CYP2B6 or CYP2F1 or CYP2A13 or CYP2A7 or CYP2A6 | -
MAR04023: Microsomal Epoxide Hydrolase | H2O + Benzo[A]Pyrene-2,3-Oxide -> Benzo[A]Pyrene-2,3-Diol | endoplasmic reticulum | 3.3.2.9 | EPHX1 | -
MAR04025: Microsomal Epoxide Hydrolase | H2O + Benzo[A]Pyrene-2,3-Oxide -> Benzo[A]Pyrene-2,3-Diol | peroxisome | 3.3.2.9 | EPHX2 | -
MAR04029: Microsomal Epoxide Hydrolase | benzo[a]pyrene-4,5-oxide + H2O -> 2 H+ + Benzo[A]Pyrene-4,5-Diol | endoplasmic reticulum | 3.3.2.9 | EPHX1 | -
MAR04031: Microsomal Epoxide Hydrolase | benzo[a]pyrene-4,5-oxide + H2O -> 2 H+ + Benzo[A]Pyrene-4,5-Diol | peroxisome | 3.3.2.9 | EPHX2 | -
MAR04035: Microsomal Epoxide Hydrolase | benzo[a]pyrene-9,10-oxide + H2O -> 2 H+ + Benzo[A]Pyrene-9,10-Diol | endoplasmic reticulum | 3.3.2.9 | EPHX1 | -
MAR04037: Microsomal Epoxide Hydrolase | benzo[a]pyrene-9,10-oxide + H2O -> 2 H+ + Benzo[A]Pyrene-9,10-Diol | peroxisome | 3.3.2.9 | EPHX2 | -
MAR04039: Unspecific Monooxygenase | 7,12-dimethylbenz[a]anthracene + H+ + NADPH + O2 -> H2O + NADP+ + 7,12-dimethylbenz[a]anthracene 3,4-oxide | cytosol | 1.14.14.1 | CYP1B1 | -
MAR04043: Microsomal Epoxide Hydrolase | H2O + 7,12-dimethylbenz[a]anthracene 3,4-oxide -> trans-3,4-dihydro-3,4-dihydroxy-7,12-dimethylbenz[a]anthracene | cytosol | 3.3.2.9 | EPHX1 or EPHX2 | -
MAR04049: Unspecific Monooxygenase | H+ + NADPH + O2 + trans-3,4-dihydro-3,4-dihydroxy-7,12-dimethylbenz[a]anthracene -> H2O + NADP+ + (1aalpha,2beta,3alpha,11calpha)-1a,2,3,11c-tetrahydro-6,11-dimethylbenzo[6,7]phenanthro[3,4-b]oxirene-2,3-diol | cytosol | 1.14.14.1 | CYP1B1 or CYP1A1 | 8555413, 8674051
MAR04041: Unspecific Monooxygenase | 7,12-dimethylbenz[a]anthracene + H+ + NADPH + O2 -> H2O + NADP+ + 7,12-dimethylbenz[a]anthracene 3,4-oxide | endoplasmic reticulum | 1.14.14.1 | CYP3A43 or CYP2D6 or CYP3A5 or CYP2C18 or CYP2E1 or CYP2J2 or CYP1B1 or CYP2C9 or CYP2C8 or CYP1A1 or CYP1A2 or CYP4B1 or CYP3A4 or CYP3A7 or CYP2S1 or CYP4F11 or CYP4F12 or CYP4F8 or CYP2B6 or CYP2F1 or CYP2A13 or CYP2A7 or CYP2A6 | -
MAR04045: Microsomal Epoxide Hydrolase | H2O + 7,12-dimethylbenz[a]anthracene 3,4-oxide -> trans-3,4-dihydro-3,4-dihydroxy-7,12-dimethylbenz[a]anthracene | endoplasmic reticulum | 3.3.2.9 | EPHX1 | -
MAR04051: Unspecific Monooxygenase | H+ + NADPH + O2 + trans-3,4-dihydro-3,4-dihydroxy-7,12-dimethylbenz[a]anthracene -> H2O + NADP+ + (1aalpha,2beta,3alpha,11calpha)-1a,2,3,11c-tetrahydro-6,11-dimethylbenzo[6,7]phenanthro[3,4-b]oxirene-2,3-diol | endoplasmic reticulum | 1.14.14.1 | CYP3A43 or CYP2D6 or CYP3A5 or CYP2E1 or CYP2J2 or CYP1B1 or CYP2C9 or CYP2C8 or CYP1A1 or CYP1A2 or CYP4B1 or CYP3A4 or CYP3A7 or CYP2S1 or CYP4F11 or CYP4Z1 or CYP4F12 or CYP4F8 or CYP2B6 or CYP2F1 or CYP2A13 or CYP2A7 or CYP2A6 | -
MAR04047: Microsomal Epoxide Hydrolase | H2O + 7,12-dimethylbenz[a]anthracene 3,4-oxide -> trans-3,4-dihydro-3,4-dihydroxy-7,12-dimethylbenz[a]anthracene | peroxisome | 3.3.2.9 | EPHX2 | -
MAR04053: Unspecific Monooxygenase | H+ + NADPH + O2 + Dibenzo[A,L]Pyrene -> H2O + NADP+ + Dibenzo[A,L]Pyrene-11,12-Epoxide | cytosol | 1.14.14.1 | - | -
MAR04057: Microsomal Epoxide Hydrolase | H2O + Dibenzo[A,L]Pyrene-11,12-Epoxide -> Dibenzo[A,L]Pyrene-11,12-Diol | cytosol | 3.3.2.9 | EPHX2 | -
MAR04088: Unspecific Monooxygenase | H+ + NADPH + O2 + Dibenzo[A,L]Pyrene-11,12-Diol -> H2O + NADP+ + Dibenzo[A,L]Pyrene-11,12-Diol-13,14-Epoxide | cytosol | 1.14.14.1 | - | -
MAR04055: Unspecific Monooxygenase | H+ + NADPH + O2 + Dibenzo[A,L]Pyrene -> H2O + NADP+ + Dibenzo[A,L]Pyrene-11,12-Epoxide | endoplasmic reticulum | 1.14.14.1 | CYP3A43 or CYP2D6 or CYP3A5 or CYP2C18 or CYP2E1 or CYP2J2 or CYP1B1 or CYP2C9 or CYP2C8 or CYP1A1 or CYP1A2 or CYP4B1 or CYP3A4 or CYP3A7 or CYP2S1 or CYP4F11 or CYP4Z1 or CYP4F12 or CYP4F8 or CYP2B6 or CYP2F1 or CYP2A13 or CYP2A7 or CYP2A6 | -
MAR04074: Microsomal Epoxide Hydrolase | H2O + Dibenzo[A,L]Pyrene-11,12-Epoxide -> Dibenzo[A,L]Pyrene-11,12-Diol | endoplasmic reticulum | 3.3.2.9 | EPHX1 | -
MAR04090: Unspecific Monooxygenase | H+ + NADPH + O2 + Dibenzo[A,L]Pyrene-11,12-Diol -> H2O + NADP+ + Dibenzo[A,L]Pyrene-11,12-Diol-13,14-Epoxide | endoplasmic reticulum | 1.14.14.1 | CYP3A43 or CYP2D6 or CYP3A5 or CYP2C18 or CYP2E1 or CYP2J2 or CYP1B1 or CYP2C9 or CYP2C8 or CYP1A1 or CYP1A2 or CYP4B1 or CYP3A4 or CYP3A7 or CYP2S1 or CYP4F11 or CYP4Z1 or CYP4F12 or CYP4F8 or CYP2B6 or CYP2F1 or CYP2A13 or CYP2A7 or CYP2A6 | -
MAR04076: Microsomal Epoxide Hydrolase | H2O + Dibenzo[A,L]Pyrene-11,12-Epoxide -> Dibenzo[A,L]Pyrene-11,12-Diol | peroxisome | 3.3.2.9 | EPHX2 | -
Boundary reactions, extracellular, both ways: lovastatin-hydroxyacid form; pitavastatin-M13.

Genes: CYP3A43, CYP3A5, CYP2C18, CYP1B1, CYP2C9, CYP2C8, CYP1A1, CYP3A4, CYP3A7, CYP2C19, MGST1, GSTO2, GSTP1, MGST2, GSTM1, GSTM5, GSTM3, MGST3, GSTO1, GSTM4, GSTA4, GSTA3, GSTA5, GSTK1, GSTM2, GSTA1, GSTA2, EPHX1, DHDH, AKR1C2, AKR1C1, AKR1C3, AKR1C4, CYP1A2, AKR7A2, AKR7A3, ALDH3B1, ALDH3A1, ALDH3B2, ALDH1A3, ADH6, ADH1A, ADH7, ADH5, ADH4, ADH1C, UGT2B10, UGT2A3, UGT2B28, UGT3A1, UGT2B4, UGT1A6, UGT3A2, UGT2B7, UGT2A1, UGT2B15, UGT2B17, UGT2B11, UGT1A5, UGT1A9, UGT1A1, UGT1A8, UGT1A10, UGT1A3, UGT1A7, UGT1A4, CYP2E1, SULT2A1, CBR1, CBR3, CYP2D6, CYP2A13, CYP2A7, CYP2A6, GSTT2B, SULT1A1, SULT1A2, SULT1A4, SULT1A3, CYP4A22, CYP4A11, CYP4V2, CYP4F12, PRDX6, EPX, LPO, PXDN, ACP3, ACP5, ACP2, ACP4, PXYLP1, ALPL, ACP6, ALPP, ALPG, ALPI, CYP2J2, CYP4B1, CYP2S1, CYP4F11, CYP4Z1, CYP4F8, CYP2B6, CYP2F1, EPHX2